IPO9 (importin 9)
Signalling relations curated in SPIKE. Organism: Homo sapiens.

- Interacts with: IKBKG (Y2H) [PMID 14743216, 17145710]; PRKAB1 (Y2H) [PMID 17145710]